MNXR122265: acyl-lipid omega-3 desaturase (cytochrome b5)

Reaction: 1,2-di-(9Z,12Z-octadecadienoyl)-sn-glycero-3-phosphocholine (MNXM6595) + 2 a reduced b-type cytochrome (MNXM726611) + O2 (MNXM735438) = 2 an oxidized b-type cytochrome (MNXM726594) + 1-(9Z,12Z-octadecadienoyl)-2-(9Z,12Z,15Z-octadecatrienoyl)-sn-glycero-3-phosphocholine (MNXM7978) + 2 H2O (WATER)
Not balanced or not checked.
Compounds:
- 1,2-di-(9Z,12Z-octadecadienoyl)-sn-glycero-3-phosphocholine (MNXM6595; chebi:42027), C44H80NO8P, charge 0, SMILES CCCCC/C=C\C/C=C\CCCCCCCC(=O)OC[C@H](COP(=O)([O-])OCC[N+](C)(C)C)OC(=O)CCCCCCC/C=C\C/C=C\CCCCC
- a reduced b-type cytochrome (MNXM726611; metacycM:Cytochromes-B-Reduced), C34H30FeN4O4*, charge -2, SMILES [*][Fe-2]123N4C5=CC6=[N+]1C(=CC1=C(C=C)C(C)=C(C=C7C(C)=C(CCC(=O)[O-])C(=[N+]72)C=C4C(CCC(=O)[O-])=C5C)N13)C(C)=C6C=C
- O2 (MNXM735438; chebi:15379), O2, charge 0, SMILES O=O
- an oxidized b-type cytochrome (MNXM726594; metacycM:Cytochromes-B-Oxidized), C34H30FeN4O4*, charge -1, SMILES [*][Fe-]123N4C5=CC6=[N+]1C(=CC1=C(C=C)C(C)=C(C=C7C(C)=C(CCC(=O)[O-])C(=[N+]72)C=C4C(CCC(=O)[O-])=C5C)N13)C(C)=C6C=C
- 1-(9Z,12Z-octadecadienoyl)-2-(9Z,12Z,15Z-octadecatrienoyl)-sn-glycero-3-phosphocholine (MNXM7978; chebi:89577), C44H78NO8P, charge 0, SMILES CC/C=C\C/C=C\C/C=C\CCCCCCCC(=O)O[C@H](COC(=O)CCCCCCC/C=C\C/C=C\CCCCC)COP(=O)([O-])OCC[N+](C)(C)C
- H2O (WATER; mnx:WATER), H2O, charge 0, SMILES [H]O[H]
EC numbers: 1.14.19.25 (acyl-lipid omega-3 desaturase (cytochrome b5))

The same reaction in each source database:
- MetaCyc RXN-8329: phosphatidylcholine (1-18:2-2-18:2) + dioxygen + 2 a ferrocytochrome b5 + 2 H+ => 1-linoleoyl-2-alpha-linolenoyl-phosphatidylcholine + 2 H2O + 2 a ferricytochrome b5
